Reaction: 1-9,12-octadecadienoyl-2-5,8,11,14,17-eicosapentaenoyl-sn-glycerol-3-phosphate (MNXM1093569) + ethanolamine (MNXM218) = Phosphatidylethanolamine(18:2(9Z,12Z)/20:5(5Z,8Z,11Z,14Z,17Z)) (MNXM1093896) + H2O (WATER)
Not balanced or not checked.
Compounds:
- 1-9,12-octadecadienoyl-2-5,8,11,14,17-eicosapentaenoyl-sn-glycerol-3-phosphate (MNXM1093569; biggM:pa182n6205n3)
- ethanolamine (MNXM218; chebi:57603), C2H8NO, charge 1, SMILES [NH3+]CCO
- Phosphatidylethanolamine(18:2(9Z,12Z)/20:5(5Z,8Z,11Z,14Z,17Z)) (MNXM1093896; biggM:pe182n6205n3)
- H2O (WATER; mnx:WATER), H2O, charge 0, SMILES [H]O[H]

The same reaction in each source database:
- BiGG: Ethanolamine + H+ + 1-9,12-octadecadienoyl-2-5,8,11,14,17-eicosapentaenoyl-sn-glycerol-3-phosphate = H2O H2O + Phosphatidylethanolamine(18:2(9Z,12Z)/20:5(5Z,8Z,11Z,14Z,17Z))

Names: Phospholipase D (18:2(9Z,12Z)/20:5(5Z,8Z,11Z,14Z,17Z)) (phosphatidylethanolamine)

Source identifiers: BiGG PLDPE_LNA_EPA_c
MetaNetX MNXR162216
